Pathway: L-methionine biosynthesis via de novo pathway
Organism: Escherichia coli O6:H1 (strain CFT073 / ATCC 700928 / UPEC)

Class: Amino-acid biosynthesis

Sub-pathway: L-homoserine from L-aspartate
Step 2 of 3: Aspartate-semialdehyde dehydrogenase, gene asd (c4220), UniProt Q8FCR6, EC 1.2.1.11
  L-aspartate 4-semialdehyde + phosphate + NADP(+) = 4-phospho-L-aspartate + NADPH + H(+) [RHEA:24284]
  Function: Catalyzes the NADPH-dependent formation of L-aspartate-semialdehyde (L-ASA) by the reductive dephosphorylation of L-aspartyl-4-phosphate.
  Evidence for the pathway: by sequence model

Sub-pathway: L-methionine from L-homocysteine (MetE route)
Step 1 of 1: 5-methyltetrahydropteroyltriglutamate--homocysteine methyltransferase, gene metE (c4751), UniProt Q8FBM1, EC 2.1.1.14
  5-methyltetrahydropteroyltri-L-glutamate + L-homocysteine = tetrahydropteroyltri-L-glutamate + L-methionine [RHEA:21196]
  Cofactors: Zn(2+)
  Function: Catalyzes the transfer of a methyl group from 5-methyltetrahydrofolate to homocysteine resulting in methionine formation.
  Evidence for the pathway: by sequence model

Sub-pathway: O-succinyl-L-homoserine from L-homoserine
Step 1 of 1: Homoserine O-succinyltransferase, gene metAS (c4970), UniProt Q8FB64, EC 2.3.1.46
  L-homoserine + succinyl-CoA = O-succinyl-L-homoserine + CoA [RHEA:22008]
  Regulation: Allosterically inhibited by SAM and methionine.
  Location: Cytoplasm
  Evidence for the pathway: by sequence model
